EC 1.5.1.17: alanopine dehydrogenase (BRENDA) (part 2 of 2)

Temperature optimum:
- 20 °C (assay at); Potamopyrgus antipodarum [Paolucci 2020]
- 25 °C (assay at); Pinna nobilis [Lagana 2014]
- 28 °C (assay at); Montipora capitata [Murphy 2016]

Storage:
- 4°C, stable for at least 1 week; Aphrodita aculeata [Storey 1983]

Purification:
- native enzyme to homogeneity; Arenicola marina [Gohlke 2013]
- partial; Mercenaria mercenaria, Aphrodita aculeata [Fields 1987, Storey 1983]

Application:
- analysis (a nonfluorescent negative stain to visualize the alanopine dehydrogenase isoenzyme pattern in crude-tissue homogenates from very small worms); Polydora ciliata, Dipolydora commensalis, Polydora glycymerica, Pseudopolydora paucibranchiata [Manchenko 1985]
- diagnostics (the significant positive relationship between exposure length and enzyme activity of ADH and strombine dehydrogenase, SDH, in Montipora capitata supports the implementation of these enzymes as biomarkers for rapid analysis of hypoxia-induced stress in corals); Montipora capitata [Murphy 2016]

Names used:
- ADH; Pinna nobilis, Montipora capitata, Potamopyrgus antipodarum [Lagana 2014, Murphy 2016, Paolucci 2020]
- ALADH; Arenicola marina [Gohlke 2013]
- AlaDHAm; Arenicola marina [Gohlke 2013]

Organism:
- 3 tissue-specific isozymes; Busycotypus canaliculatum [Plaxton 1982a]
- Crassostrea angulata [Siegmund 1983]
- Nucula nitida [Siegmund 1983]

KM (mM):
- 10.64 L-Ala enzyme from ventricle; Busycotypus canaliculatum [Plaxton 1982a]
- 13.12 L-Ala enzyme from gill; Busycotypus canaliculatum [Plaxton 1982a]
- 1412 Gly enzyme from ventricle; Busycotypus canaliculatum [Plaxton 1982a]
- 2542 Gly enzyme from gill; Busycotypus canaliculatum [Plaxton 1982a]
- 619 Gly enzyme from hepatopancreas; Busycotypus canaliculatum [Plaxton 1982a]
- 8.84 L-Ala enzyme from hepatopancreas; Busycotypus canaliculatum [Plaxton 1982a]

References:
[Fields 1987] Fields, J.H.A.; Storey, K.B. Tissue-specific alanopine dehydrogenase from the gill and strombine dehydrogenase from the foot muscle of the cherrystone clam Mercenaria mercenaria (1987), J. Exp. Mar. Biol. Ecol., 105, 175-185.
[Manchenko 1985] Manchenko, G.P. Nonfluorescent negative stain for alanopine dehydrogemase activity on starch gels (1985), Anal. Biochem., 145, 308-310.
[Siegmund 1983] Siegmund, B.; Grieshaber, M.K. Determination of meso-alanopine and D-strombine by high pressure liquid chromatography in extracts from marine invertebrates (1983), Hoppe-Seyler's Z. Physiol. Chem., 364, 807-812.
[Plaxton 1982a] Plaxton, W.C.; Storey, K.B. Tissue specific isozymes of alanopine dehydrogenase in the channeled whelk Busycotypus canaliculatum (1982), Can. J. Zool., 60, 1568-1572.
[Storey 1983] Storey, K.B. Tissue-specific alanopine dehydrogenase and strombine dehydrogenase from the sea mouse, Aphrodite aculeata (polychaeta) (1983), J. Exp. Zool., 225, 369-378.
[Lagana 2014] Lagana, G.; Barreca, D.; Giacobbe, S.; Bellocco, E. Anaerobiosis and metabolic plasticity of Pinna nobilis biochemical and ecological features (2014), Biochem. Syst. Ecol., 56, 138-143 .
[Gohlke 2013] Gohlke, H.; Hergert, U.; Meyer, T.; Mulnaes, D.; Grieshaber, M.K.; Smits, S.H.; Schmitt, L. Binding region of alanopine dehydrogenase predicted by unbiased molecular dynamics simulations of ligand diffusion (2013), J. Chem. Inf. Model., 53, 2493-2498 .
[Murphy 2016] Murphy, J.W.; Richmond, R.H. Changes to coral health and metabolic activity under oxygen deprivation (2016), PeerJ, 4, e1956 .
[Paolucci 2020] Paolucci, E.; Thuesen, E. Effects of osmotic and thermal shock on the invasive aquatic mudsnail Potamopyrgus antipodarum mortality and physiology under stressful conditions (2020), NeoBiota, 54, 1-22 .